MNXR165735: long-chain-fatty-acid--CoA ligase

Reaction: diphosphate + a long-chain fatty acyl-CoA + AMP = ATP + a long-chain fatty acid + CoA
Not balanced or not checked.
EC numbers: 6.2.1.3 (long-chain-fatty-acid--CoA ligase)

The same reaction in each source database:
- Rhea 15421: a long-chain fatty acid + ATP + CoA = a long-chain fatty acyl-CoA + AMP + diphosphate
